Possible Homo sapiens genes, matched automatically to the figure's text: ME1, PIR, MEI1
Possible Mus musculus genes, matched automatically to the figure's text: Me1, Pir, Mei1

Caption: Ingenuity pathway analysis (IPA) results for gene sets that were most highly differentially methylated in association with TOF. IPA results indicated the gene network is relevant to immunological, toxicity, nociception, metabolic, receptor, cell signaling, and inflammation pathways.
Paper: Newborn blood DNA epigenetic variations and signaling pathway genes associated with Tetralogy of Fallot (TOF). Uppala Radhakrishna, et al. PLoS One. 2018;13(9):e0203893. PMC6136787, F4
Pathway figure: Newborn blood DNA epigenetic variations and signaling pathway genes associated with Tetralogy of Fallot (TOF)
